MNXR148708: (S)-tetrahydrocolumbamine,[reduced NADPH---hemoprotein reductase]:oxygen oxidoreductase (methylenedioxy-bridge-forming)

Reaction: (S)-tetrahydrocolumbamine (MNXM1303) + [Reduced NADPH---hemoprotein reductase] (MNXM728239) + O2 (MNXM735438) = (S)-canadine (MNXM1610) + [Oxidized NADPH---hemoprotein reductase] (MNXM729103) + 2 H2O (WATER)
Not balanced or not checked.
Compounds:
- (S)-tetrahydrocolumbamine (MNXM1303; chebi:17772), C20H23NO4, charge 0, SMILES COC1=CC2=C(C=C1O)[C@@H]1CC3=C(CN1CC2)C(OC)=C(OC)C=C3
- [Reduced NADPH---hemoprotein reductase] (MNXM728239; keggC:C03024)
- O2 (MNXM735438; chebi:15379), O2, charge 0, SMILES O=O
- (S)-canadine (MNXM1610; chebi:16592), C20H21NO4, charge 0, SMILES COC1=CC=C2C[C@H]3C4=CC5=C(C=C4CCN3CC2=C1OC)OCO5
- [Oxidized NADPH---hemoprotein reductase] (MNXM729103; keggC:C03161)
- H2O (WATER; mnx:WATER), H2O, charge 0, SMILES [H]O[H]
EC numbers: 1.14.19.68 ((S)-canadine synthase)

The same reaction in each source database:
- KEGG R04400 ((S)-tetrahydrocolumbamine,[reduced NADPH---hemoprotein reductase]:oxygen oxidoreductase (methylenedioxy-bridge-forming)): Isocorypalmine + [Reduced NADPH---hemoprotein reductase] + Oxygen <=> (S)-Canadine + [Oxidized NADPH---hemoprotein reductase] + 2 H2O
